Curated chemical-gene interactions, Comparative Toxicogenomics Database
Organism: Mus musculus

The compound results in decreased expression of mRNA:
- Ccl2, Ctnnb1, Fabp4, Il6, Mest, Pparg, Wnt10b (PMID 26408789)

The compound results in increased expression of mRNA:
- Cyp3a11 (PMID 15611112)
- Pik3r1 (PMID 39395682)

The compound results in increased expression of protein:
- Esr2 (PMID 26408789)
- Pparg (PMID 24001619)

The compound results in increased activity of protein:
- Nr1i2 (PMID 15611112)

The compound results in decreased activity of protein:
- Tnfsf11 (PMID 16331273)

Interactions in context:
- the compound promotes the reaction [ABCG5 protein results in increased secretion of Cholesterol] (PMID 15611112)
- the compound promotes the reaction [ABCG8 protein results in increased secretion of Cholesterol] (PMID 15611112)
- the compound inhibits the reaction [TNFSF11 protein results in increased expression of ACP5 protein] (PMID 16331273)
- the compound inhibits the reaction [Dietary Fats results in increased expression of CCL2 mRNA] (PMID 26408789)
- the compound inhibits the reaction [Dietary Fats results in decreased expression of ESR2 protein] (PMID 26408789)
- the compound promotes the reaction [RXRA protein binds to ESR2 protein] (PMID 26408789)
- the compound inhibits the reaction [Dietary Fats results in increased expression of FABP4 mRNA] (PMID 26408789)
- Fulvestrant inhibits the reaction [the compound results in decreased expression of FABP4 mRNA] (PMID 26408789)
- PPARG protein inhibits the reaction [the compound results in decreased expression of FABP4 mRNA] (PMID 26408789)
- Rosiglitazone inhibits the reaction [the compound results in decreased expression of FABP4 mRNA] (PMID 26408789)
- [the compound co-treated with Ecdysterone] results in increased expression of IGF1 mRNA (PMID 39395682)
- the compound inhibits the reaction [Dietary Fats results in increased expression of IL6 mRNA] (PMID 26408789)
- the compound inhibits the reaction [Dietary Fats results in increased expression of MEST mRNA] (PMID 26408789)
- [the compound co-treated with Ecdysterone] results in increased expression of MYH1E protein (PMID 39395682)
- [the compound co-treated with Ecdysterone] results in increased expression of PIK3R1 mRNA (PMID 39395682)
- the compound inhibits the reaction [Dietary Fats results in increased expression of PPARG mRNA] (PMID 26408789)
- the compound inhibits the reaction [RXRA protein binds to PPARG protein] (PMID 26408789)
- [the compound inhibits the reaction [RXRA protein binds to PPARG protein]] which results in decreased activity of PPARG protein (PMID 26408789)
- Fulvestrant inhibits the reaction [the compound results in decreased expression of PPARG mRNA] (PMID 26408789)
- PPARG protein inhibits the reaction [the compound results in decreased expression of PPARG mRNA] (PMID 26408789, 26408789)
- PPARG protein results in decreased susceptibility to the compound (PMID 26408789)

Effects on cell and tissue processes:
- the compound results in increased fat cell differentiation, in 3T3 Cells (PMID 24001619)
- the compound inhibits the reaction [[Dexamethasone co-treated with 1-Methyl-3-isobutylxanthine co-treated with INS protein] results in increased positive regulation of fat cell differentiation], in 3T3-L1 Cells (PMID 26408789)
- Fulvestrant inhibits the reaction [the compound inhibits the reaction [[Dexamethasone co-treated with 1-Methyl-3-isobutylxanthine co-treated with INS protein] results in increased positive regulation of fat cell differentiation]], in 3T3-L1 Cells (PMID 26408789)
- PPARG protein inhibits the reaction [the compound inhibits the reaction [[Dexamethasone co-treated with 1-Methyl-3-isobutylxanthine co-treated with INS protein] results in increased positive regulation of fat cell differentiation]], in 3T3-L1 Cells (PMID 26408789)
- Rosiglitazone inhibits the reaction [the compound inhibits the reaction [[Dexamethasone co-treated with 1-Methyl-3-isobutylxanthine co-treated with INS protein] results in increased positive regulation of fat cell differentiation]], in 3T3-L1 Cells (PMID 26408789)
- the compound inhibits the reaction [Dietary Fats results in increased positive regulation of lipid storage], in Intra-Abdominal Fat (PMID 26408789)
- the compound inhibits the reaction [Dietary Fats results in increased positive regulation of reactive oxygen species biosynthetic process], in Liver (PMID 26408789)
- the compound inhibits the reaction [Dietary Fats results in increased positive regulation of reactive oxygen species biosynthetic process], in Adipose Tissue (PMID 26408789)

Compound: Diosgenin (MeSH D004144)
